Organism: Paenibacillus sp. JDR-2
Source: RegPrecise 3
Regulator type: Transcription factor
Regulation mode: repressor
Size: 7 genes in 2 operons
Method: comparative genomics reconstruction; positions are relative to the first gene's start codon

Regulated operons:
- tnrA. Sites: TTGTTAGATAATCTAACAT at -303 (score 5.5); GTGTTAGAAAACATTACAT at -42 (score 4.8). Genes: tnrA (Pjdr2_5154): Transcriptional regulator of nitrogen assimilation, MerR family.
- ureA-ureB-ureC-ureF-ureG-ureD. Site: ATGTCATATTACCTAACAT at -85 (score 5.4). Genes: ureA (Pjdr2_4328): Urease gamma subunit (EC 3.5.1.5); ureB (Pjdr2_4327): Urease beta subunit (EC 3.5.1.5); ureC (Pjdr2_4326): Urease alpha subunit (EC 3.5.1.5); ureF (Pjdr2_4325): Urease accessory protein UreF; ureG (Pjdr2_4324): Urease accessory protein UreG; ureD (Pjdr2_4323): Urease accessory protein UreD.

Regulon: GlnR regulon
Biological process: Nitrogen assimilation
Effector: Feedback-inhibited GlnA, glutamine synthetase
Regulator family: MerR
Regulator locus tag: Pjdr2_2618
Regulog: GlnR - Bacillales
